RNF6 (Homo sapiens): relations recorded in Comparative Toxicogenomics Database

RNF6 is affected by (-)-epigallocatechin 3-gallate [PMID 22079256]; Aflatoxin B2 alpha [PMID 30157460]; Arsenic Trioxide [PMID 15761015]; N(alpha)-methyl-L-tryptophan [PMID 31054353]; Resveratrol [PMID 23557933]; aflatoxin B1 [PMID 27153756]; amiodarone [PMID 19774075]; avobenzone [PMID 31016361]; benzo[a]pyrene [PMID 27901495]; benzo[e]pyrene [PMID 30157460]; bisphenol A [PMID 31601247]; butanal [PMID 26079696]; cobalt dichloride [PMID 19376846]; cyclosporin A [PMID 20106945, 25562108]; dicrotophos [PMID 28302478]; doxorubicin [PMID 29803840]; folic acid [PMID 21867686]; fulvestrant [PMID 31601247]; lead(0) [PMID 28903495]; methapyrilene [PMID 30157460]; methylmercury chloride [PMID 28001369]; pentanal [PMID 26079696]; potassium chromate [PMID 22079256]; rifampicin [PMID 24552687]; silicon dioxide [PMID 23806026, 25351596].
RNF6 is affected by valproic acid [PMID 25979313, 29154799].